The most crucial regulations
Reverse engineering gene regulatory networks: Coupling an optimization algorithm with a parameter identification technique. Yu-Ting Hsiao, et al. BMC Bioinformatics. 2014;15(Suppl 15):S8-S8. PMC4271569, F10

The most crucial regulations. The most crucial regulations are depicted in these two pathway diagrams, from the perspectives of the (a) OCH1 and (b) PSA1 genes.
